Pathway figure: Experimental Determination and Prediction of the Fitness Effects of Random Point Mutations in the Biosynthetic Enzyme HisA
Paper: Experimental Determination and Prediction of the Fitness Effects of Random Point Mutations in the Biosynthetic Enzyme HisA. Erik Lundin, et al. Mol Biol Evol. 2018 Mar;35(3):704-718. PMC5850734, F1

Caption: Outline of the experiment. (A) HisA catalyzes the fourth step in the l-histidine biosynthesis pathway, the conversion of ProFAR to PRFAR. In minimal medium, deletion of hisA is lethal and mutations in hisA affect the growth rate. (B) Experimental system of this study. Error-prone PCR (EP-PCR) was used to introduce random mutations into the hisA gene of Salmonella enterica. The gene was introduced into the chromosome with λ red recombineering by counter selecting sacB. The fitness of each mutant was measured by relative exponential growth rate in M9 minimal medium. The relative fitness (s) per generation was calculated (0 for neutral, positive for beneficial, and negative for deleterious mutations). (C) Mutated genes with only one mutation were placed under control of the l-arabinose inducible promoter ParaBAD and exponential growth rate was measured under growth limiting concentrations of l-arabinose.
